# Inoviridae minor coat protein B
KEGG ortholog K27030

Functional classification:
  KEGG Orthology (KO) > Not Included in Pathway or Brite > Unclassified: genetic information processing > Viral proteins
